EC 3.4.11.9: Xaa-Pro aminopeptidase

Reaction catalysed:
- Release of any N-terminal amino acid, including proline, that is linked to proline, even from a dipeptide or tripeptide
Other names: aminoacylproline aminopeptidase; aminopeptidase P; proline aminopeptidase; X-Pro aminopeptidase
Comments:
- Generally membrane bound enzyme present in both mammalian and bacterial cells.
- Belongs to peptidase family M24B.
Class: Hydrolases (EC 3.-.-.-) > Acting on peptide bonds (peptidases) (EC 3.4.-.-) > Aminopeptidases (EC 3.4.11.-)
Cofactors recorded on its proteins: Mn(2+) (147), Zn(2+) (7)

Swiss-Prot proteins (152 in 65 organisms):
- Ajellomyces capsulatus (strain G186AR / H82 / ATCC MYA-2454 / RMSCC 2432) (Darling's disease fungus) (Histoplasma capsulatum): AMPP (C0NDZ7), HCBG_01484 (C0NF18), PEPP (C0NIF0)
- Ajellomyces capsulatus (strain H143) (Darling's disease fungus) (Histoplasma capsulatum): AMPP (C6HSY3), HCDG_07916 (C6HNY5), PEPP (C6H7R7)
- Ajellomyces dermatitidis (strain ER-3 / ATCC MYA-2586) (Blastomyces dermatitidis): AMPP (C5GXZ9), BDCG_04966 (C5GKT2), PEPP (C5G874)
- Arabidopsis thaliana (Mouse-ear cress): APP1 (F4JQH3), APP2 (Q8RY11)
- Arthroderma otae (strain ATCC MYA-4605 / CBS 113480) (Microsporum canis): AMPP (C5FHR9), MCYG_06503 (C5FUV0)
- Aspergillus clavatus (strain ATCC 1007 / CBS 513.65 / DSM 816 / NCTC 3887 / NRRL 1 / QM 1276 / 107): ampp (A1CAQ1), ACLA_020440 (A1CNW6), pepP (A1CSI0)
- Aspergillus fischeri (strain ATCC 1020 / DSM 3700 / CBS 544.65 / FGSC A1164 / JCM 1740 / NRRL 181 / WB 181) (Neosartorya fischeri): ampp (A1DF27), NFIA_010500 (A1D1S6), pepP (A1DG66)
- Aspergillus flavus (strain ATCC 200026 / FGSC A1120 / IAM 13836 / NRRL 3357 / JCM 12722 / SRRC 167): ampp (B8NEI6), AFLA_084750 (B8MZI5), pepP (B8NC10)
- Aspergillus fumigatus (strain ATCC MYA-4609 / CBS 101355 / FGSC A1100 / Af293) (Neosartorya fumigata): ampp (Q4WUD3), AFUA_1G14920 (Q4WRV9), pepP (Q4X267)
- Aspergillus fumigatus (strain CBS 144.89 / FGSC A1163 / CEA10) (Neosartorya fumigata): ampp (B0Y3V7), AFUB_014460 (B0XN37), pepP (B0XW47)
- Aspergillus nidulans (strain FGSC A4 / ATCC 38163 / CBS 112.46 / NRRL 194 / M139) (Emericella nidulans): ampp (Q5AVF0), AN0832 (Q5BF48), pepP (Q96WX8)
- Aspergillus niger (strain ATCC MYA-4892 / CBS 513.88 / FGSC A1513): ampp (A2QGR5), An01g13040 (A2QAW7), pepP (A2QKF6)
- Aspergillus oryzae (strain ATCC 42149 / RIB 40) (Yellow koji mold): ampp (Q2U7S5), AO090005001240 (Q2UQH9)
- Aspergillus terreus (strain NIH 2624 / FGSC A1156): ampp (Q0CDB3), ATEG_00858 (Q0CZM6), pepP (Q0CFZ0)
- Blastomyces gilchristii (strain SLH14081) (Blastomyces dermatitidis): AMPP (C5K105), BDBG_08406 (C5K0R2), PEPP (C5JQ04)
- Bos taurus (Bovine): XPNPEP1 (Q1JPJ2)
- Botrytis cinerea (strain B05.10) (Noble rot fungus) (Botryotinia fuckeliana): ampp (A6RK67), BC1G_13431 (A6SL16), pepP (A6SDE9)
- Caenorhabditis elegans: app-1 (O44750)
- Chaetomium globosum (strain ATCC 6205 / CBS 148.51 / DSM 1962 / NBRC 6347 / NRRL 1970) (Soil fungus): AMPP (Q2H8T2), CHGG_02942 (Q2HA12)
- Coccidioides posadasii (strain C735) (Valley fever fungus): AMPP (C5P7J2), CPC735_009100 (C5PAH2), PEPP (C5PHM7)
- Coccidioides posadasii (strain RMSCC 757 / Silveira) (Valley fever fungus): AMPP (E9CTR7), CPSG_02684 (E9CY14), PEPP (E9DDK8)
- Colletotrichum graminicola (strain M1.001 / M2 / FGSC 10212) (Maize anthracnose fungus) (Glomerella graminicola): AMPP (E3QCU0), GLRG_02280 (E3Q897), PEPP (E3QYP0)
- Coprinopsis cinerea (strain Okayama-7 / 130 / ATCC MYA-4618 / FGSC 9003) (Inky cap fungus) (Hormographiella aspergillata): AMPP (A8P5H7)
- Dictyostelium discoideum (Social amoeba): xpnpep1 (Q54G06), xpnpep3 (Q54T46)
- Drosophila melanogaster (Fruit fly): ApepP (Q9VJG0)
- Escherichia coli (strain K12): pepP (P15034)
- Fusarium vanettenii (strain ATCC MYA-4622 / CBS 123669 / FGSC 9596 / NRRL 45880 / 77-13-4) (Fusarium solani subsp. pisi): AMPP (C7Z9Z7), NECHADRAFT_60613 (C7Z837), PEPP (C7YVN8)
- Haemophilus influenzae (strain ATCC 51907 / DSM 11121 / KW20 / Rd): pepP (P44881)
- Histoplasma mississippiense (Darling's disease fungus): AMPP (A6R035), HCAG_02413 (A6QYF6)
- Homo sapiens (Human): XPNPEP1 (Q9NQW7), XPNPEP2 (O43895), XPNPEP3 (Q9NQH7)
- Laccaria bicolor (strain S238N-H82 / ATCC MYA-4686) (Bicoloured deceiver) (Laccaria laccata var. bicolor): AMPP (B0DZL3)
- Leptosphaeria maculans (strain JN3 / isolate v23.1.3 / race Av1-4-5-6-7-8) (Blackleg fungus) (Phoma lingam): AMPP (E5ABQ8), PEPP (E4ZHV7)
- Lotus japonicus (Lotus corniculatus var. japonicus): APP1 (A0A2Z5GDY5)
- Metarhizium acridum (strain CQMa 102): AMPP (E9E9B2), MAC_04092 (E9E2J4), pepP (E9DV56)
- Metarhizium robertsii (strain ARSEF 23 / ATCC MYA-3075) (Metarhizium anisopliae (strain ARSEF 23)): AMPP (E9EUE6), MAA_08947 (E9F9J8), pepP (E9EK74)
- Mus musculus (Mouse): Xpnpep1 (Q6P1B1), Xpnpep2 (B1AVD1), Xpnpep3 (B7ZMP1)
- Mycoplasmoides genitalium (strain ATCC 33530 / DSM 19775 / NCTC 10195 / G37) (Mycoplasma genitalium): pepP (P47566)
- Mycoplasmoides pneumoniae (strain ATCC 29342 / M129 / Subtype 1) (Mycoplasma pneumoniae): pepP (P75313)
- Nannizzia gypsea (strain ATCC MYA-4604 / CBS 118893) (Arthroderma gypseum): AMPP (E4USI8), MGYG_06974 (E4V1Q7)
- Neurospora crassa (strain ATCC 24698 / 74-OR23-1A / CBS 708.71 / DSM 1257 / FGSC 987): ampp (Q7RYL6), NCU11288 (A7UWH7)
- Paracoccidioides brasiliensis (strain Pb03): AMPP (C0SCV1), PABG_05921 (C0SDW6), PEPP (C0SHQ0)
- Paracoccidioides brasiliensis (strain Pb18): AMPP (C1GEY4), PADG_06815 (C1GHS9), PEPP (C1GD57)
- Paracoccidioides lutzii (strain ATCC MYA-826 / Pb01) (Paracoccidioides brasiliensis): AMPP (C1H978), PAAG_05466 (C1H3X3), PEPP (C1H9Q9)
- Parastagonospora nodorum (strain SN15 / ATCC MYA-4574 / FGSC 10173) (Glume blotch fungus) (Phaeosphaeria nodorum): AMPP (Q0UFY4), SNOG_02267 (Q0V147), PEPP (Q0U6G5)
- Penicillium rubens (strain ATCC 28089 / DSM 1075 / NRRL 1951 / Wisconsin 54-1255) (Penicillium chrysogenum): ampp (B6HQC9), Pc16g13390 (B6HAN0), pepP (B6H2M0)
- Plasmodium falciparum (isolate 3D7): APP (A0A144A2H0)
- Podospora anserina (strain S / ATCC MYA-4624 / DSM 980 / FGSC 10383) (Pleurage anserina): AMPP (B2AWV6), Pa_7_5850 (B2AW39), PEPP (B2AFW1)
- Pongo abelii (Sumatran orangutan) (Pongo pygmaeus abelii): XPNPEP3 (Q5R9W8)
- Pyrenophora teres f. teres (strain 0-1) (Barley net blotch fungus) (Drechslera teres f. teres): ampp (E3S7K9), PTT_10145 (E3RNJ5), pepP (E3S6N7)
- Pyrenophora tritici-repentis (strain Pt-1C-BFP) (Wheat tan spot fungus) (Drechslera tritici-repentis): ampp (B2VUU7), PTRG_10574 (B2WKR4), pepP (B2WMQ2)
- Pyricularia oryzae (strain 70-15 / ATCC MYA-4617 / FGSC 8958) (Rice blast fungus) (Magnaporthe oryzae): AMPP (A4RF35), MGG_05684 (A4RQ11), PEPP (A4RAE9)
- Rattus norvegicus (Rat): Xpnpep1 (O54975), Xpnpep2 (Q99MA2), Xpnpep3 (B5DEQ3)
- Saccharomyces cerevisiae (strain ATCC 204508 / S288c) (Baker's yeast): FRA1 (Q07825)
- Sclerotinia sclerotiorum (strain ATCC 18683 / 1980 / Ss-1) (White mold) (Whetzelinia sclerotiorum): ampp (A7E4T8), SS1G_06948 (A7ENP9), pepP (A7EUB3)
- Sordaria macrospora (strain ATCC MYA-333 / DSM 997 / K(L3346) / K-hell): AMPP (D1ZKF3), SMAC_04549 (D1ZQL9), PEPP (D1ZBF6)
- Streptomyces coelicolor (strain ATCC BAA-471 / A3(2) / M145): pepPI (P0A3Z1), pepP2 (P0A3Z3)
- Streptomyces lividans: pepPI (P0A3Z2), pepP2 (P0A3Z4)
- Sus scrofa (Pig): XPNPEP2 (Q95333)
- Talaromyces marneffei (strain ATCC 18224 / CBS 334.59 / QM 7333) (Penicillium marneffei): ampp (B6QG01), PMAA_074180 (B6QAW7), pepP (B6Q8T5)
- Talaromyces stipitatus (strain ATCC 10500 / CBS 375.48 / QM 6759 / NRRL 1006) (Penicillium stipitatum): ampp (B8M9W2), TSTA_094700 (B8M2W9), pepP (B8M0Z4)
- Trichophyton mentagrophytes (strain ATCC MYA-4681 / CBS 112371) (Arthroderma benhamiae): AMPP (D4ARJ9), ARB_01886 (D4B0B2)
- Trichophyton verrucosum (strain HKI 0517): AMPP (D4D891), TRV_02643 (D4D6B8)
- Tuber melanosporum (strain Mel28) (Perigord black truffle): AMPP (D5GAC6), GSTUM_00008071001 (D5GHP2)
- Uncinocarpus reesii (strain UAMH 1704) (Gymnoascus siglerae): UREG_07123 (C4JY72), PEPP (C4JF09)
- Verticillium alfalfae (strain VaMs.102 / ATCC MYA-4576 / FGSC 10136) (Verticillium wilt of alfalfa) (Verticillium albo-atrum): AMPP (C9SR45), VDBG_02538 (C9SDK8), PEPP (C9SEV5)
